RPS5 (SGD:S000003884)
GO-CAM causal activity model. Organism: Saccharomyces cerevisiae S288C.

Annotated activities:
- RPS5 acts in ribosomal subunit export from nucleus [mutant phenotype: PMID 16246728]
- RPS5 acts in regulation of translational fidelity [sequence alignment: PMID 17901157]
- RPS5 has structural constituent of ribosome [direct assay: PMID 6814480]
Other statements:
- RPS5 (part of 90S preribosome) [high throughput direct assay: PMID 12150911]
- RPS5 (part of cytosolic small ribosomal subunit) [direct assay: PMID 6814480]